Lipopolysaccharide biosynthesis in Desulfosudis oleivorans (strain DSM 6200 / JCM 39069 / Hxd3) (Desulfococcus oleovorans)

Class: Bacterial outer membrane biogenesis

Member: 2-dehydro-3-deoxyphosphooctonate aldolase, gene kdsA (Dole_0511), UniProt A8ZU09, EC 2.5.1.55
  D-arabinose 5-phosphate + phosphoenolpyruvate + H2O = 3-deoxy-alpha-D-manno-2-octulosonate-8-phosphate + phosphate [RHEA:14053]
  Location: Cytoplasm
  Evidence for the pathway: by sequence model
Member: 3-deoxy-manno-octulosonate cytidylyltransferase, gene kdsB (Dole_0968), UniProt A8ZWH0, EC 2.7.7.38
  3-deoxy-alpha-D-manno-oct-2-ulosonate + CTP = CMP-3-deoxy-beta-D-manno-octulosonate + diphosphate [RHEA:23448]
  Location: Cytoplasm
  Function: Activates KDO (a required 8-carbon sugar) for incorporation into bacterial lipopolysaccharide in Gram-negative bacteria.
  Evidence for the pathway: by sequence model
